MIBiG BGC0001112: rhizoxin A

Organism: Paraburkholderia rhizoxinica (NCBI taxon 412963)
Biosynthetic class: NRPS, Type I (thioesterases rhiF); PKS, Trans-AT type I
Locus: AM411073.1. Evidence linking the locus to the compound: Knock-out studies; Enzymatic assays
Annotation: completeness complete, quality questionable.

Compounds
- rhizoxin A: C35H47NO9, 625.3251 Da; SMILES C[C@@H]1/C=C/[C@@H]2[C@](O2)([C@H](C[C@H](OC(=O)[C@H]3[C@@H](O3)C[C@@H]4C[C@H]1OC(=O)C4)[C@H](C)[C@H](/C(=C/C=C/C(=C/C5=COC(=N5)C)/C)/C)OC)O)C; bioactivity: cytotoxic; database ids pubchem:6437358

Genes, in cluster order
- rhiI (CAL69886.1; 288 aa, + strand): RhiI protein. predicted role: biosynthetic, additional; domain order oMT
- rhiG (CAL69887.1; 665 aa, - strand): acyltransferase. role: scaffold biosynthesis (shown by knock-out); domain order PKS_AT - PKS_AT
- rhiA (CAL69888.1; 2360 aa, + strand): RhiA protein. predicted role: biosynthetic; domain order GNAT - ACP - PKS_KS(Trans-AT-KS) - Trans-AT_docking - PP-binding - Heterocyclization - Heterocyclization
- rhiB (CAL69889.1; 6722 aa, + strand): RhiB protein. predicted role: biosynthetic; domain order AMP-binding - PP-binding - PKS_KS(Trans-AT-KS) - PKS_PP - PKS_KS(Trans-AT-KS) - Trans-AT_docking - PKS_DH2 - PKS_KR - cMT - PP-binding - PKS_KS(Trans-AT-KS) - Trans-AT_docking - PKS_DH2 - PKS_KR - PKS_PP - PP-binding - PKS_KS(Trans-AT-KS) - Trans-AT_docking - PKS_DH2 - PKS_KR
- rhiC (CAL69890.1; 5235 aa, + strand): RhiC protein. predicted role: biosynthetic; domain order cMT - PP-binding - PKS_KS(Trans-AT-KS) - Trans-AT_docking - PKS_KR - cMT - PKS_PP - PKS_KS(Trans-AT-KS) - PKS_DHt - PKS_KR - PKS_PP - PKS_KS(Trans-AT-KS) - Trans-AT_docking - PKS_KR - cMT - ACP - ACP
- rhiD (CAL69891.1; 4159 aa, + strand): RhiD protein. predicted role: biosynthetic; domain order PKS_KS(Trans-AT-KS) - Trans-AT_docking - PKS_DH2 - PKS_KR - PKS_PP - PKS_KS(Trans-AT-KS) - Trans-AT_docking - PKS_DH2 - PKS_KR - cMT - PKS_PP - PKS_KS(Trans-AT-KS)
- rhiH (CAL69892.1; 485 aa, + strand): RhiH protein. predicted role: biosynthetic, additional; domains p450
- rhiE (CAL69893.1; 4085 aa, + strand): RhiE protein. predicted role: biosynthetic; domain order PKS_PP - PKS_KS(Trans-AT-KS) - Trans-AT_docking - PKS_KR - PP-binding - PKS_KS(Trans-AT-KS) - Trans-AT_docking - PKS_DH2 - PKS_KR - PKS_PP - PKS_KS(Trans-AT-KS) - Trans-AT_docking - B - PP-binding
- rhiF (CAL69894.1; 2616 aa, + strand): RhiF protein. predicted role: biosynthetic; domain order PKS_KS(Trans-AT-KS) - Trans-AT_docking - PKS_DH2 - PKS_KR - PKS_PP - PKS_KS(Trans-AT-KS) - Trans-AT_docking - PP-binding - Thioesterase

Assembly line
Module 1 on rhiB (NRPS type1): adenylation selecting serine [Structure-based inference] - oxidase
Module 0 on rhiA (PKS trans at): ketosynthase
Module 1 on rhiB (PKS trans at): ketosynthase - dehydratase - ketoreductase (stereochemistry A) - methyltransferase - ACP
Module 2 on rhiB (PKS trans at): ketosynthase - dehydratase - ketoreductase (stereochemistry A) - ACP - ACP
Module 3 on rhiB, rhiC (PKS trans at): ketosynthase - dehydratase - ketoreductase (stereochemistry A) - methyltransferase - ACP
Module 4 on rhiC (PKS trans at): ketosynthase - ketoreductase (stereochemistry B) - methyltransferase - ACP
Module 5 on rhiC (PKS trans at): ketosynthase - ketoreductase (stereochemistry A) - ACP
Module 6 on rhiC (PKS trans at): ketosynthase - ketoreductase (stereochemistry B) - ACP - ACP
Module 7 on rhiD (PKS trans at): ketosynthase - dehydratase - ketoreductase (stereochemistry A) - ACP
Module 8 on rhiD (PKS trans at): ketosynthase - dehydratase - ketoreductase (stereochemistry A) - methyltransferase - ACP
Module 9 on rhiE (PKS trans at): ketosynthase - dehydratase - ketoreductase (stereochemistry B) - ACP
Module 10 on rhiE (PKS trans at): ketosynthase - dehydratase - ketoreductase (stereochemistry A) - ACP
Module 11 on rhiE (PKS trans at): ketosynthase - branching - ACP
Module 12 on rhiF (PKS trans at): ketosynthase - dehydratase - ketoreductase (stereochemistry A) - ACP

References: PMID 17154220, PMID 19266509, PMID 22915379, PMID 24048471, PMID 25214315